# DAD1, phospholipase A(1) DAD1 (Arabidopsis thaliana)

Lipid-related gene in the LIPID MAPS Proteome Database (LMP010856). Gene ID 819090. UniProt Q948R1.

Synonyms: DEFECTIVE ANTHER DEHISCENCE 1; F16B22.45
Alternate names: phospholipase A(1) DAD1
EC Number: 3.1.1.32
Summary: Mutant has defects in anther dehiscence, pollen maturation, and flower opening. The DAD1 protein is a chloroplastic phospholipase A1 that catalyzes the initial step of jasmonic acid biosynthesis.
Biophysicochemical Properties: pH dependence: Optimum pH is 6.0-6.5. {ECO:0000269 PubMed:11595796};
Catalytic Activity: Phosphatidylcholine + H(2)O = 2- acylglycerophosphocholine + a carboxylate. {ECO:0000269 PubMed:11595796, ECO:0000269 PubMed:19527719}.
Disruption Phenotype: Defective in anther dehiscence and pollen maturation. Delayed flower buds opening. {ECO:0000269 PubMed:11595796}.
Function: Sn-1-specific phospholipase that releases free fatty acids from phospholipids. Low activity on galactolipids and triacylglycerols. Catalyzes the initial step of jasmonic acid biosynthesis. Not essential for jasmonate biosynthesis after wounding or upon pathogen infection. {ECO:0000269 PubMed:11595796, ECO:0000269 PubMed:18267087, ECO:0000269 PubMed:20348210}.
Induction: By wounding. {ECO:0000269 PubMed:11595796, ECO:0000269 PubMed:18267087, ECO:0000269 PubMed:20348210}.
Similarity: Belongs to the AB hydrolase superfamily. Lipase family. {ECO:0000305}.
Subcellular Location: Plastid, chloroplast {ECO:0000269 PubMed:11595796, ECO:0000269 PubMed:18267087, ECO:0000269 PubMed:19527719}.
Tissue Specificity: Expressed in flower buds, but not in leaves or roots. Restricted to the stamen filaments immediately before flower opening. {ECO:0000269 PubMed:11595796, ECO:0000269 PubMed:18267087, ECO:0000269 PubMed:19527719}.
KEGG pathways: alpha-Linolenic acid metabolism; Glycerophospholipid metabolism; Metabolic pathways
BioCyc pathways: phospholipases
GO function: 1-acyl-2-lysophosphatidylserine acylhydrolase activity (IEA); phosphatidylcholine 1-acylhydrolase activity (IEA); phosphatidylserine 1-acylhydrolase activity (IEA)
GO process: lipid catabolic process (IEA)
GO component: chloroplast (IEA)
Domains: Alpha/Beta hydrolase fold; Fungal lipase-like domain